MNXR193120: protein dithiol oxidoreductase (disulfide-forming)

Reaction: an apo-[c-type cytochrome] with a dislufide bridge (MNXM1133994) + a [reduced DsbA protein] (MNXM744087) = an apo-[c-type cytochrome] with reduced L-cysteine residues (MNXM167074) + an [oxidized DsbA protein] (MNXM744094)
Mass and charge balanced.
Compounds:
- an apo-[c-type cytochrome] with a dislufide bridge (MNXM1133994; metacycM:Apocytochromes-c-Disulfide), C16H19N7O6S2*4, charge 0, SMILES [*]N[C@H]1CSSC[C@@H](C(=O)N[C@@H](CC2=CNC=N2)C(=O)O[*])NC(=O)C([*])NC(=O)[C@H]([*])NC1=O
- a [reduced DsbA protein] (MNXM744087; metacycM:a-reduced-DsbA-protein), C10H14N4O4S2*4, charge 0, SMILES [*]N[C@@H](CS)C(=O)N[C@@H]([*])C(=O)N[C@@H]([*])C(=O)N[C@@H](CS)C([*])=O
- an apo-[c-type cytochrome] with reduced L-cysteine residues (MNXM167074; metacycM:Apocytochromes-c), C16H21N7O6S2*4, charge 0, SMILES [*]N[C@@H](CS)C(=O)N[C@@H]([*])C(=O)NC([*])C(=O)N[C@@H](CS)C(=O)N[C@@H](CC1=CNC=N1)C(=O)O[*]
- an [oxidized DsbA protein] (MNXM744094; metacycM:an-oxidized-DsbA-protein), C10H12N4O4S2*4, charge 0, SMILES [*]N[C@H]1CSSC[C@@H](C([*])=O)NC(=O)[C@H]([*])NC(=O)[C@H]([*])NC1=O
EC numbers: 1.8.4.15 (protein dithiol oxidoreductase (disulfide-forming))

The same reaction in each source database:
- MetaCyc RXN-21426: an [oxidized DsbA protein] + an apo-[c-type cytochrome] with reduced L-cysteine residues => a [reduced DsbA protein] + an apo-[c-type cytochrome] with a dislufide bridge
